Myeloid-derived suppressor cells in the era of increasing myeloid cell diversity
Myeloid-derived suppressor cells in the era of increasing myeloid cell diversity. Filippo Veglia, et al. Nat Rev Immunol. 2021 Feb 1 :1-14. PMC7849958, F2

a | Changes in lipid and glucose metabolism that occur in myeloid-derived suppressor cells (MDSCs) and in tumour cells in the tumour environment are shown. MDSCs in the tumour microenvironment show an upregulation of fatty acid oxidation (FAO) and glycolysis and a decrease in oxidative phosphorylation (OXPHOS). They also show increased lipid accumulation and increased production of the metabolites methylglyoxal, arginine, tryptophan and cysteine. Key changes in the tumour microenvironment are depicted in the yellow boxes. b | Endoplasmic reticulum (ER) stress and the unfolded protein response (UPR) in MDSCs. The UPR is characterized by an orchestrated upregulation of activating transcription factor 6 (ATF6), inositol requiring enzyme 1 (IRE1α) and PKR-like endoplasmic reticulum kinase (PERK). The transcription factor C/EBP-homologous protein (CHOP) is a critical mediator of the PERK pathway, whereas spliced X-box binding protein 1 (sXBP1) is a mediator of the IRE1α pathway. ER stress induced the expression of TNF-related apoptosis-induced ligand receptors (DR5) and lectin-type oxidized LDL receptor 1 (LOX1) and the conversion of neutrophils to polymorphonuclear MDSCs. The reduced NRF2 signalling favoured the accumulation of cytosolic mitochondrial DNA and consequent expression of antitumour type I interferon, in a STING-dependent manner.
